TAK1 Regulates Hepatic Cell Survival and Carcinogenesis
TAK1 Regulates Hepatic Cell Survival and Carcinogenesis. Yoon Seok Roh, et al. J Gastroenterol. ;49(2):185-194. PMC3952073, Figure 4

(1) In young hepatocyte specific TAK1-deficient (TAK1ΔHep) mice, NF-κB activation is inhibited, while TGF-β-induced Smad2/3 activation is enhanced, which promotes hepatocyte death and compensatory proliferation. (2) During hepatocytes transform into malignant cells, the TGF-β-Smad pathway changes its property, which leads to the upregulation of pro-carcinogenic, pro-angiogenic, pro-fibrotic, and anti-apoptotic molecules that maintain tumor cell survival and growth.

Automatic matches of the figure's words to Homo sapiens gene names (unchecked): TBR1, SMAD2, SMAD3, NDUFA13, SMAD4, YAP1, CTNNB1, BAX
